EC 1.1.1.28: D-lactate dehydrogenase

Other names: D-lactic acid dehydrogenase; D-lactic dehydrogenase
Class: Oxidoreductases (EC 1.-.-.-) > Acting on the CH-OH group of donors (EC 1.1.-.-) > With NAD(+) or NADP(+) as acceptor (EC 1.1.1.-)
Reaction catalysed:
- (R)-lactate + NAD(+) = pyruvate + NADH + H(+)
Rhea reactions: (R)-lactate + NAD(+) = pyruvate + NADH + H(+) (RHEA:16369)

Swiss-Prot proteins (23 in 23 organisms):
- Dictyostelium discoideum (Social amoeba): ldhA (Q54UF7)
- Enterococcus faecium (Streptococcus faecium): vanH (Q05709)
- Escherichia coli (strain K12): ldhA (P52643)
- Lactiplantibacillus pentosus (Lactobacillus pentosus): P26298
- Lactiplantibacillus plantarum (strain ATCC BAA-793 / NCIMB 8826 / WCFS1) (Lactobacillus plantarum): ldhD (Q88VJ2)
- Lactobacillus delbrueckii subsp. bulgaricus (strain ATCC 11842 / DSM 20081 / BCRC 10696 / JCM 1002 / NBRC 13953 / NCIMB 11778 / NCTC 12712 / WDCM 00102 / Lb 14): ldhA (P26297)
- Lactobacillus helveticus (Lactobacillus suntoryeus): P30901
- Leuconostoc mesenteroides subsp. cremoris: P51011
- Pediococcus acidilactici: ldhD (Q59642)
- Staphylococcus aureus: ldhD (P72357)
- Staphylococcus aureus (strain COL): ldhD (Q5HD29)
- Staphylococcus aureus (strain MRSA252): ldhD (Q6GDS2)
- Staphylococcus aureus (strain MSSA476): ldhD (Q6G6F1)
- Staphylococcus aureus (strain MW2): ldhD (Q8NUT2)
- Staphylococcus aureus (strain Mu50 / ATCC 700699): ldhD (P63940)
- Staphylococcus aureus (strain N315): ldhD (P99116)
- Staphylococcus epidermidis (strain ATCC 12228 / FDA PCI 1200): ldhD (Q8CN22)
- Staphylococcus epidermidis (strain ATCC 35984 / DSM 28319 / BCRC 17069 / CCUG 31568 / BM 3577 / RP62A): ldhD (Q5HLA0)
- Streptococcus agalactiae serotype III (strain NEM316): ldhD (Q8E6A9)
- Streptococcus agalactiae serotype V (strain ATCC BAA-611 / 2603 V/R): ldhD (Q8E0N5)
- Streptococcus pyogenes serotype M1: ldhD (Q99ZM2)
- Treponema pallidum (strain DSM 117211 / Nichols): ldhD (O83080)
- Vitis vinifera (Grape): 2KGR (A5CAL1)
